γ-glutamyl cycle (plant pathway)

Organism: Arabidopsis thaliana
Source: AraCyc PMN 17

Identifier: PWYQT-4470
Pathway class: γ-Glutamyl Cycles
Linked pathways: glutathione -> glutathione biosynthesis
References: PMID 16660609, 7937837, 1112810, 18768907, 7445678, 11302195, 8612643, 8914526, 15302873

Summary:
General background: Glutathione plays many important roles in plants. It helps maintain redox homeostasis, protects against photosynthetically-generated hydrogen peroxide, aids in the sequestration of xenobiotics and heavy metals, participates in cell cycle regulation, and contributes to the amino acid pools [PMID 18768907]. There is evidence that plants and animals share many similar enzymes involved in glutathione metabolism, however, they appear to employ these enzymes differently [PMID 18768907]. About the pathway: This pathway was identified in plants many years after the discovery of the γ-glutamyl cycle pathway. There are a few important differences that distinguish this pathway. First of all, it appears to occur within the cell and may not require the import of compounds from the extracellular space. Second, the γ-glutamyl cyclotransferase(s) in the plant pathway seem to act directly on glutathione, γ-glutamylcysteine, or other γ-glutamyl conjugates, so it does not require the activity of γ-glutamyl transpeptidases [PMID 18768907]. Glutathione is likely to be the primary target of GGC activity in Arabidopsis because γ-glutamylcysteine is present at much lower levels in cells and its concentration does not seem to strongly affect 5OP synthesis [PMID 18768907]. Many of the later steps of the pathway are conserved between the γ-glutamyl cycle variant and this pathway. First, 5-oxoprolinase (5OPase) produces 5-oxoproline [PMID 18768907]. Similar experiments from other plants also confirm the presence of these enzymatic activities [PMID 7445678] [PMID 16660609] [PMID 11302195]. The final steps to close the cycle are carried out by glutamate-cysteine ligase and glutathione-synthase. The formation of the amide linkage between cysteine and glutamate is catalyzed by the glutamate-cysteine ligase; the reaction has been regarded as rate-limiting step in the formation of glutathione and was characterized in Arabidopsis thaliana [PMID 1112810] [PMID 7937837]. Glutathione synthetase is a physiological dimer and catalyzes the ATP-dependent conversion of L-γ-glutamylcysteine to glutathione. The enzyme has been found and characterized in Arabidopsis confirming its molecular function by recombinant expressed protein and functional complementation of glutathione synthase deficient heterologous organisms [PMID 8612643] [PMID 8914526] [PMID 15302873]. Interestingly, this pathway, and more specifically, 5OP, may be a significant contributor to glutamate pools in the leaves, flowers, and siliques (but not roots) of Arabidopsis plants [PMID 18768907].

Reaction steps:
1. glutathione => 5-oxo-L-proline + L-cysteinylglycine (RXNQT-4304)
   enzyme: glutathione γ-glutamyl cyclotransferase, gene not recorded; evidence: PMID 18768907, 15063747, 17261077. Note: γ-glutamyl cyclotransferases (GGCs), capable of catalyzing the formation of 5-oxoproline from any γ-glutamyl amino acid have been identified in a number of organisms [PMID 4735346, 18768907]. In the typical animal γ-glutamyl cycle, the GGC substrates are generated by the activity of γ-glutamyl transpeptidases (GGTs) on glutathione. However, even though Arabidopsis has three characterized GGT enzymes (GGT1, GGT2, and GGT4) [PMID 17316176, 17316175, 17561001], it appears that GGC does not primarily act downstream of these enzymes. Instead, it appears to act directly on glutathione and γ-glutamyl cysteine, with a preference for glutathione [PMID 18768907]. Although the enzyme has a higher measured affinity for γ-glutamyl cysteine (γ-EC), based on the levels of this compound and glutathione (GSH) in the cells, it is estimated that 5.5 times more 5OP would be generated from GSH than from γ-EC [PMID 18768907]. To date, the genes encoding GGC enzymes have not been identified in Arabidopsis or other plants. One candidate in Arabidopsis, a glutaminyl-cyclotransferase QCT (or QC) (At4g25270), does show a weak ability to catalyze the formation of 5-oxoproline on the N-terminal glutamic residue of peptides [PMID 15063747]. However, this enzyme appears to be much more active on glutaminyl-N-terminal residues [PMID 17261077]. In addition, there is no apparent loss of GGC activity in plants with a mutation in the QCT gene, indicating that this gene does not encode the active GGC in Arabidopsis [PMID 18768907]. Studies in tobacco indicate that GGC is a soluble enzyme that is located in the cytoplasm, but the subcellular localization has not been confirmed in Arabidopsis.
   follows step 5
2. L-cysteinylglycine + H2O => L-cysteine + glycine (EC 3.4.13.18; RXN-6622)
   no enzyme is linked to this step in the database
3. 5-oxo-L-proline + 2 H2O + ATP => H+ + L-glutamate + phosphate + ADP (EC 3.5.2.9; 5-OXOPROLINASE-ATP-HYDROLYSING-RXN)
   enzyme: 5-oxoprolinase, encoded by AT5G37830; evidence: PMID 18768907. Note: In Arabidopsis thaliana, only one gene, OXP1, appears to encode an active 5-oxoprolinase (5OPase) enzyme. Plants with mutations in this gene have reduced 5-oxoprolinase activity and accumulate the 5-oxoproline (5OP) substrate [PMID 18768907]. They also have reduced levels of glutamate. Quantitative assays suggest that the OXP1 enzyme is responsible for up to 30% of the steady-state glutamate level in normal plants [PMID 18768907]. However, despite their altered metabolite profiles, the oxp1 mutants do not have obvious morphological defects [PMID 18768907]. OXP1 transcripts can be detected in all organs examined, including rosette leaves, cauline leaves, stems, flowers, siliques, and roots [PMID 18768907]. The highest levels are found in flowers and the lowest levels are found in stems [PMID 18768907]. The OXP1 enzyme is predicted to be located in the cytoplasm based on the PSORT and TargetP programs [PMID 18768907]. In addition, a 5OPase from tobacco is found in the cytoplasm as are animal homologs.
   follows step 1, 7
4. L-glutamate + L-cysteine + ATP => γ-L-glutamyl-L-cysteine + ADP + phosphate + H+ (EC 6.3.2.2; GLUTCYSLIG-RXN)
   enzyme: glutamate-cysteine ligase, encoded by AT4G23100; activated by cystamine; inhibited by buthionine sulfoximine, glutathione (noncompetitive); located in chloroplast, chloroplast stroma; evidence: PMID 15180996, 7937837, 1112810. Note: The enzyme catalyzing the first step in the glutathione biosynthesis, i.e. glutamate-cysteine ligase has been isolated from Arabidopsis thaliana [PMID 7937837]. This step has been discussed as the rate-limiting step of the glutathione biosynthesis [PMID 1112810]. The protein was recombinant expressed in E. coli and its molecular function of catalyzing the ATP-dependent formation of the dipeptide γ-glutamylcysteine from cysteine and glutamate demonstrated. The kinetic mechanism of the reaction has been described to fit a ter-reactant kinetic mechanism displaying a preferred order of substrate addition. The regulation of the enzyme appears to differ from other related eukaryotic enzymes as it undergoes a conformational change that causes modified activities in response to redox conditions and is not associated with a regulatory subunit being reported from mammalian enzymes [PMID 15180996].
   follows step 2
5. glycine + γ-L-glutamyl-L-cysteine + ATP => glutathione + ADP + phosphate + H+ (EC 6.3.2.3; GLUTATHIONE-SYN-RXN)
   enzyme: glutathione synthetase, encoded by AT5G27380.1; inhibited by phosphate (noncompetitive), glutathione (noncompetitive), ADP (noncompetitive)
6. glutathione => γ-L-glutamyl-L-cysteine (RXNQT-4306)
   no enzyme is linked to this step in the database
7. γ-L-glutamyl-L-cysteine => 5-oxo-L-proline (RXNQT-4305)
   enzyme: γ-glutamylcysteine γ-glutamyl cyclotransferase, gene not recorded; evidence: PMID 18768907, 15063747, 17261077. Note: γ-glutamyl cyclotransferases (GGCs), capable of catalyzing the formation of 5-oxoproline from any γ-glutamyl amino acid have been identified in a number of organisms [PMID 4735346, 18768907]. In the typical animal γ-glutamyl cycle, the GGC substrates are generated by the activity of γ-glutamyl transpeptidases (GGTs) on glutathione. However, even though Arabidopsis has three characterized GGT enzymes (GGT1, GGT2, and GGT4) [PMID 17316176, 17316175, 17561001], it appears that GGC does not primarily act downstream of these enzymes. Instead, it appears to act directly on glutathione and γ-glutamyl cysteine, with a preference for glutathione [PMID 18768907]. Although the enzyme has a higher measured affinity for γ-glutamyl cysteine (γ-EC), based on the levels of this compound and glutathione (GSH) in the cells, it is estimated that 5.5 times more 5OP would be generated from GSH than from γ-EC [PMID 18768907]. To date, the genes encoding GGC enzymes have not been identified in Arabidopsis or other plants. One candidate in Arabidopsis, a glutaminyl-cyclotransferase QCT (or QC) (At4g25270), does show a weak ability to catalyze the formation of 5-oxoproline on the N-terminal glutamic residue of peptides [PMID 15063747]. However, this enzyme appears to be much more active on glutaminyl-N-terminal residues [PMID 17261077]. In addition, there is no apparent loss of GGC activity in plants with a mutation in the QCT gene, indicating that this gene does not encode the active GGC in Arabidopsis [PMID 18768907]. Studies in tobacco indicate that GGC is a soluble enzyme that is located in the cytoplasm, but the subcellular localization has not been confirmed in Arabidopsis.

Genes (3): OXP1, GSH1, GSH2
